Fatty Acids, Monounsaturated
Brachionus plicatilis, Comparative Toxicogenomics Database, MeSH D005229

Effects on cell and tissue processes:
- [bisphenol A affects fatty acid metabolic process] which results in increased abundance of Fatty Acids, Monounsaturated (PMID 38880034)
